# cis -dodecenoyl biosynthesis (PWY0-862)

Organism: Pseudomonas aeruginosa PAO1
Source: PAMDB

## Proteins
probable short-chain dehydrogenase (PA4786); probable short-chain dehydrogenase (PA4389); 3-oxoacyl-[acyl-carrier-protein] reductase (fabG, PA2967); probable short-chain dehydrogenase (PA0182); beta-ketoacyl reductase (rhlG, PA3387); hypothetical protein (PA3286); 3-hydroxydecanoyl-[acyl-carrier-protein] dehydratase (fabA, PA1610)

## Metabolites
CO2; NADP+; NADPH; H2O; NAD+; NADH; H+